MNXR206426: reaction in the MetaNetX namespace

Reaction: des-isoproylpropionic-acid-fluvastatin (MNXM1582992) [side 1] = des-isoproylpropionic-acid-fluvastatin (MNXM1582992) [side 2]
Mass and charge balanced. Transport between compartments.
Compounds:
- des-isoproylpropionic-acid-fluvastatin (MNXM1582992; vmhM:profvs), C18H16FNNaO2, charge 1, SMILES O=C(O)CCCC1=C(C2=CC=C(F)C=C2)C2=CC=CC=C2N1.[Na+]

The same reaction in each source database:
- VMH PROFVStev: des-isoproylpropionic-acid-fluvastatin [cytosol] => des-isoproylpropionic-acid-fluvastatin [extracellular]
